Mycotoxin biosynthesis in Dothistroma septosporum (strain NZE10 / CBS 128990) (Red band needle blight fungus) (Mycosphaerella pini) (part 2 of 2)

Class: Mycotoxin biosynthesis

Member: FAD-binding monooxygenase moxY, gene moxY, UniProt M2Y0N8, EC 1.14.13.-
  Cofactors: FAD
  Function: Averufin oxidase A; part of the fragmented gene cluster that mediates the biosynthesis of dothistromin (DOTH), a polyketide toxin very similar in structure to the aflatoxin precursor, versicolorin B (PubMed:12039746, PubMed:17683963, PubMed:22069571, PubMed:23207690, PubMed:23448391). The first step of the pathway is the conversion of acetate to norsolorinic acid (NOR) and requires the fatty acid synthase subunits hexA and hexB, as well as the polyketide synthase pksA (PubMed:16649078, PubMed:23207690). PksA combines a hexanoyl starter unit and 7 malonyl-CoA extender units to synthesize the precursor NOR (By similarity). The hexanoyl starter unit is provided to the acyl-carrier protein (ACP) domain by the fungal fatty acid synthase hexA/hexB (By similarity). The second step is the conversion of NOR to averantin (AVN) and requires the norsolorinic acid ketoreductase nor1, which catalyzes the dehydration of norsolorinic acid to form (1'S)-averantin (PubMed:23207690). The cytochrome P450 monooxygenase avnA then catalyzes the hydroxylation of AVN to 5'hydroxyaverantin (HAVN) (PubMed:23207690). The next step is performed by adhA that transforms HAVN to averufin (AVF) (PubMed:23207690). Averufin might then be converted to hydroxyversicolorone by cypX and avfA (PubMed:23207690). Hydroxyversicolorone is further converted versiconal hemiacetal acetate (VHA) by moxY (PubMed:23207690). VHA is then the substrate for the versiconal hemiacetal acetate esterase est1 to yield versiconal (VAL) (PubMed:23207690). Versicolorin B synthase vbsA then converts VAL to versicolorin B (VERB) by closing the bisfuran ring (PubMed:16649078, PubMed:23207690). Then, the activity of the versicolorin B desaturase verB leads to versicolorin A (VERA) (PubMed:23207690). DotB, a predicted chloroperoxidase, may perform epoxidation of the A-ring of VERA (PubMed:23207690). Alternatively, a cytochrome P450, such as cypX or avnA could catalyze this step (PubMed:23207690). It is also possible that another, uncharacterized, cytochrome P450 enzyme is responsible for this step (PubMed:23207690). Opening of the epoxide could potentially be achieved by the epoxide hydrolase epoA (PubMed:23207690). However, epoA does not seem to be required for DOTH biosynthesis, but other epoxide hydrolases may have the ability to complement this hydrolysis (PubMed:23207690). Alternatively, opening of the epoxide ring could be achieved non-enzymatically (PubMed:23207690). The next step is the deoxygenation of ring A to yield the 5,8-dihydroxyanthraquinone which is most likely catalyzed by the NADPH dehydrogenase encoded by ver1 (PubMed:23207690). The last stages of DOTH biosynthesis are proposed to involve hydroxylation of the bisfuran (PubMed:23207690). OrdB and norB might have oxidative roles here (PubMed:23207690). An alternative possibility is that cytochrome P450 monoogenases such as avnA and cypX might perform these steps in addition to previously proposed steps (PubMed:23207690).
  Evidence for the pathway: curator inference (PMID:22069571, PMID:23207690)
Member: Norsolorinic acid reductase B, gene norB, UniProt M2YJQ2, EC 1.1.1.-
  Function: Norsolorinic acid reductase; part of the fragmented gene cluster that mediates the biosynthesis of dothistromin (DOTH), a polyketide toxin very similar in structure to the aflatoxin precursor, versicolorin B (PubMed:12039746, PubMed:17683963, PubMed:22069571, PubMed:23207690, PubMed:23448391). The first step of the pathway is the conversion of acetate to norsolorinic acid (NOR) and requires the fatty acid synthase subunits hexA and hexB, as well as the polyketide synthase pksA (PubMed:16649078, PubMed:23207690). PksA combines a hexanoyl starter unit and 7 malonyl-CoA extender units to synthesize the precursor NOR (By similarity). The hexanoyl starter unit is provided to the acyl-carrier protein (ACP) domain by the fungal fatty acid synthase hexA/hexB (By similarity). The second step is the conversion of NOR to averantin (AVN) and requires the norsolorinic acid ketoreductase nor1, which catalyzes the dehydration of norsolorinic acid to form (1'S)-averantin (PubMed:23207690). The cytochrome P450 monooxygenase avnA then catalyzes the hydroxylation of AVN to 5'hydroxyaverantin (HAVN) (PubMed:23207690). The next step is performed by adhA that transforms HAVN to averufin (AVF) (PubMed:23207690). Averufin might then be converted to hydroxyversicolorone by cypX and avfA (PubMed:23207690). Hydroxyversicolorone is further converted versiconal hemiacetal acetate (VHA) by moxY (PubMed:23207690). VHA is then the substrate for the versiconal hemiacetal acetate esterase est1 to yield versiconal (VAL) (PubMed:23207690). Versicolorin B synthase vbsA then converts VAL to versicolorin B (VERB) by closing the bisfuran ring (PubMed:16649078, PubMed:23207690). Then, the activity of the versicolorin B desaturase verB leads to versicolorin A (VERA) (PubMed:23207690). DotB, a predicted chloroperoxidase, may perform epoxidation of the A-ring of VERA (PubMed:23207690). Alternatively, a cytochrome P450, such as cypX or avnA could catalyze this step (PubMed:23207690). It is also possible that another, uncharacterized, cytochrome P450 enzyme is responsible for this step (PubMed:23207690). Opening of the epoxide could potentially be achieved by the epoxide hydrolase epoA (PubMed:23207690). However, epoA does not seem to be required for DOTH biosynthesis, but other epoxide hydrolases may have the ability to complement this hydrolysis (PubMed:23207690). Alternatively, opening of the epoxide ring could be achieved non-enzymatically (PubMed:23207690). The next step is the deoxygenation of ring A to yield the 5,8-dihydroxyanthraquinone which is most likely catalyzed by the NADPH dehydrogenase encoded by ver1 (PubMed:23207690). The last stages of DOTH biosynthesis are proposed to involve hydroxylation of the bisfuran (PubMed:23207690). OrdB and norB might have oxidative roles here (PubMed:23207690). An alternative possibility is that cytochrome P450 monoogenases such as avnA and cypX might perform these steps in addition to previously proposed steps (PubMed:23207690).
  Evidence for the pathway: curator inference (PMID:22069571, PMID:23207690)
Member: Oxidoreductase ordB, gene ordB, UniProt M2WJ74, EC 1.-.-.-
  Function: Oxidoreductase; part of the fragmented gene cluster that mediates the biosynthesis of dothistromin (DOTH), a polyketide toxin very similar in structure to the aflatoxin precursor, versicolorin B (PubMed:12039746, PubMed:17683963, PubMed:22069571, PubMed:23207690, PubMed:23448391). The first step of the pathway is the conversion of acetate to norsolorinic acid (NOR) and requires the fatty acid synthase subunits hexA and hexB, as well as the polyketide synthase pksA (PubMed:16649078, PubMed:23207690). PksA combines a hexanoyl starter unit and 7 malonyl-CoA extender units to synthesize the precursor NOR (By similarity). The hexanoyl starter unit is provided to the acyl-carrier protein (ACP) domain by the fungal fatty acid synthase hexA/hexB (By similarity). The second step is the conversion of NOR to averantin (AVN) and requires the norsolorinic acid ketoreductase nor1, which catalyzes the dehydration of norsolorinic acid to form (1'S)-averantin (PubMed:23207690). The cytochrome P450 monooxygenase avnA then catalyzes the hydroxylation of AVN to 5'hydroxyaverantin (HAVN) (PubMed:23207690). The next step is performed by adhA that transforms HAVN to averufin (AVF) (PubMed:23207690). Averufin might then be converted to hydroxyversicolorone by cypX and avfA (PubMed:23207690). Hydroxyversicolorone is further converted versiconal hemiacetal acetate (VHA) by moxY (PubMed:23207690). VHA is then the substrate for the versiconal hemiacetal acetate esterase est1 to yield versiconal (VAL) (PubMed:23207690). Versicolorin B synthase vbsA then converts VAL to versicolorin B (VERB) by closing the bisfuran ring (PubMed:16649078, PubMed:23207690). Then, the activity of the versicolorin B desaturase verB leads to versicolorin A (VERA) (PubMed:23207690). DotB, a predicted chloroperoxidase, may perform epoxidation of the A-ring of VERA (PubMed:23207690). Alternatively, a cytochrome P450, such as cypX or avnA could catalyze this step (PubMed:23207690). It is also possible that another, uncharacterized, cytochrome P450 enzyme is responsible for this step (PubMed:23207690). Opening of the epoxide could potentially be achieved by the epoxide hydrolase epoA (PubMed:23207690). However, epoA does not seem to be required for DOTH biosynthesis, but other epoxide hydrolases may have the ability to complement this hydrolysis (PubMed:23207690). Alternatively, opening of the epoxide ring could be achieved non-enzymatically (PubMed:23207690). The next step is the deoxygenation of ring A to yield the 5,8-dihydroxyanthraquinone which is most likely catalyzed by the NADPH dehydrogenase encoded by ver1 (PubMed:23207690). The last stages of DOTH biosynthesis are proposed to involve hydroxylation of the bisfuran (PubMed:23207690). OrdB and norB might have oxidative roles here (PubMed:23207690). An alternative possibility is that cytochrome P450 monoogenases such as avnA and cypX might perform these steps in addition to previously proposed steps (PubMed:23207690).
  Evidence for the pathway: curator inference (PMID:22069571, PMID:23207690)
Member: Norsolorinic acid synthase, gene pksA, UniProt M2XHZ5, EC 2.3.1.221
  hexanoyl-[ACP] + 7 malonyl-CoA + 6 H(+) = noranthrone + holo-[ACP] + 7 CO2 + 7 CoA + 2 H2O [RHEA:35179]
  Cofactors: pantetheine 4'-phosphate
  Function: Polyketide synthase; part of the fragmented gene cluster that mediates the biosynthesis of dothistromin (DOTH), a polyketide toxin very similar in structure to the aflatoxin precursor, versicolorin B (PubMed:12039746, PubMed:17683963, PubMed:22069571, PubMed:23207690, PubMed:23448391). The first step of the pathway is the conversion of acetate to norsolorinic acid (NOR) and requires the fatty acid synthase subunits hexA and hexB, as well as the polyketide synthase pksA (PubMed:16649078, PubMed:23207690). PksA combines a hexanoyl starter unit and 7 malonyl-CoA extender units to synthesize the precursor NOR (By similarity). The hexanoyl starter unit is provided to the acyl-carrier protein (ACP) domain by the fungal fatty acid synthase hexA/hexB (By similarity). The second step is the conversion of NOR to averantin (AVN) and requires the norsolorinic acid ketoreductase nor1, which catalyzes the dehydration of norsolorinic acid to form (1'S)-averantin (PubMed:23207690). The cytochrome P450 monooxygenase avnA then catalyzes the hydroxylation of AVN to 5'hydroxyaverantin (HAVN) (PubMed:23207690). The next step is performed by adhA that transforms HAVN to averufin (AVF) (PubMed:23207690). Averufin might then be converted to hydroxyversicolorone by cypX and avfA (PubMed:23207690). Hydroxyversicolorone is further converted versiconal hemiacetal acetate (VHA) by moxY (PubMed:23207690). VHA is then the substrate for the versiconal hemiacetal acetate esterase est1 to yield versiconal (VAL) (PubMed:23207690). Versicolorin B synthase vbsA then converts VAL to versicolorin B (VERB) by closing the bisfuran ring (PubMed:16649078, PubMed:23207690). Then, the activity of the versicolorin B desaturase verB leads to versicolorin A (VERA) (PubMed:23207690). DotB, a predicted chloroperoxidase, may perform epoxidation of the A-ring of VERA (PubMed:23207690). Alternatively, a cytochrome P450, such as cypX or avnA could catalyze this step (PubMed:23207690). It is also possible that another, uncharacterized, cytochrome P450 enzyme is responsible for this step (PubMed:23207690). Opening of the epoxide could potentially be achieved by the epoxide hydrolase epoA (PubMed:23207690). However, epoA does not seem to be required for DOTH biosynthesis, but other epoxide hydrolases may have the ability to complement this hydrolysis (PubMed:23207690). Alternatively, opening of the epoxide ring could be achieved non-enzymatically (PubMed:23207690). The next step is the deoxygenation of ring A to yield the 5,8-dihydroxyanthraquinone which is most likely catalyzed by the NADPH dehydrogenase encoded by ver1 (PubMed:23207690). The last stages of DOTH biosynthesis are proposed to involve hydroxylation of the bisfuran (PubMed:23207690). OrdB and norB might have oxidative roles here (PubMed:23207690). An alternative possibility is that cytochrome P450 monoogenases such as avnA and cypX might perform these steps in addition to previously proposed steps (PubMed:23207690).
  Evidence for the pathway: curator inference (PMID:22069571, PMID:23207690)
Member: Versicolorin B synthase, gene vbsA, UniProt M2Y151, EC 4.2.1.143, 4.2.1.142
  (2S-3S)-versiconal hemiacetal = versicolorin B + H2O [RHEA:33859]
  (S)-5'-oxoaverantin + H(+) = (1'S,5'S)-averufin + H2O [RHEA:35671]
  Cofactors: FAD
  Location: Cytoplasm, cytosol
  Evidence for the pathway: curator inference (PMID:22069571, PMID:23207690)
Member: Versicolorin reductase 1, gene ver1, UniProt M2WJF1, EC 1.1.-.-
  Location: Cytoplasm, cytosol
  Function: Versicolorin reductase; part of the fragmented gene cluster that mediates the biosynthesis of dothistromin (DOTH), a polyketide toxin very similar in structure to the aflatoxin precursor, versicolorin B (PubMed:12039746, PubMed:17683963, PubMed:22069571, PubMed:23207690, PubMed:23448391). The first step of the pathway is the conversion of acetate to norsolorinic acid (NOR) and requires the fatty acid synthase subunits hexA and hexB, as well as the polyketide synthase pksA (PubMed:16649078, PubMed:23207690). PksA combines a hexanoyl starter unit and 7 malonyl-CoA extender units to synthesize the precursor NOR (By similarity). The hexanoyl starter unit is provided to the acyl-carrier protein (ACP) domain by the fungal fatty acid synthase hexA/hexB (By similarity). The second step is the conversion of NOR to averantin (AVN) and requires the norsolorinic acid ketoreductase nor1, which catalyzes the dehydration of norsolorinic acid to form (1'S)-averantin (PubMed:23207690). The cytochrome P450 monooxygenase avnA then catalyzes the hydroxylation of AVN to 5'hydroxyaverantin (HAVN) (PubMed:23207690). The next step is performed by adhA that transforms HAVN to averufin (AVF) (PubMed:23207690). Averufin might then be converted to hydroxyversicolorone by cypX and avfA (PubMed:23207690). Hydroxyversicolorone is further converted versiconal hemiacetal acetate (VHA) by moxY (PubMed:23207690). VHA is then the substrate for the versiconal hemiacetal acetate esterase est1 to yield versiconal (VAL) (PubMed:23207690). Versicolorin B synthase vbsA then converts VAL to versicolorin B (VERB) by closing the bisfuran ring (PubMed:16649078, PubMed:23207690). Then, the activity of the versicolorin B desaturase verB leads to versicolorin A (VERA) (PubMed:23207690). DotB, a predicted chloroperoxidase, may perform epoxidation of the A-ring of VERA (PubMed:23207690). Alternatively, a cytochrome P450, such as cypX or avnA could catalyze this step (PubMed:23207690). It is also possible that another, uncharacterized, cytochrome P450 enzyme is responsible for this step (PubMed:23207690). Opening of the epoxide could potentially be achieved by the epoxide hydrolase epoA (PubMed:23207690). However, epoA does not seem to be required for DOTH biosynthesis, but other epoxide hydrolases may have the ability to complement this hydrolysis (PubMed:23207690). Alternatively, opening of the epoxide ring could be achieved non-enzymatically (PubMed:23207690). The next step is the deoxygenation of ring A to yield the 5,8-dihydroxyanthraquinone which is most likely catalyzed by the NADPH dehydrogenase encoded by ver1 (PubMed:23207690). The last stages of DOTH biosynthesis are proposed to involve hydroxylation of the bisfuran (PubMed:23207690). OrdB and norB might have oxidative roles here (PubMed:23207690). An alternative possibility is that cytochrome P450 monoogenases such as avnA and cypX might perform these steps in addition to previously proposed steps (PubMed:23207690).
  Evidence for the pathway: curator inference (PMID:22069571, PMID:23207690)
Member: Versicolorin B desaturase, gene verB, UniProt M2XHZ0, EC 1.14.19.n5
  versicolorin B + NADPH + O2 + H(+) = versicolorin A + NADP(+) + 2 H2O [RHEA:35743]
  Cofactors: heme
  Location: Membrane; Single-pass membrane protein
  Function: Versicolorin B desaturase; part of the fragmented gene cluster that mediates the biosynthesis of dothistromin (DOTH), a polyketide toxin very similar in structure to the aflatoxin precursor, versicolorin B (PubMed:12039746, PubMed:17683963, PubMed:22069571, PubMed:23207690, PubMed:23448391). The first step of the pathway is the conversion of acetate to norsolorinic acid (NOR) and requires the fatty acid synthase subunits hexA and hexB, as well as the polyketide synthase pksA (PubMed:16649078, PubMed:23207690). PksA combines a hexanoyl starter unit and 7 malonyl-CoA extender units to synthesize the precursor NOR (By similarity). The hexanoyl starter unit is provided to the acyl-carrier protein (ACP) domain by the fungal fatty acid synthase hexA/hexB (By similarity). The second step is the conversion of NOR to averantin (AVN) and requires the norsolorinic acid ketoreductase nor1, which catalyzes the dehydration of norsolorinic acid to form (1'S)-averantin (PubMed:23207690). The cytochrome P450 monooxygenase avnA then catalyzes the hydroxylation of AVN to 5'hydroxyaverantin (HAVN) (PubMed:23207690). The next step is performed by adhA that transforms HAVN to averufin (AVF) (PubMed:23207690). Averufin might then be converted to hydroxyversicolorone by cypX and avfA (PubMed:23207690). Hydroxyversicolorone is further converted versiconal hemiacetal acetate (VHA) by moxY (PubMed:23207690). VHA is then the substrate for the versiconal hemiacetal acetate esterase est1 to yield versiconal (VAL) (PubMed:23207690). Versicolorin B synthase vbsA then converts VAL to versicolorin B (VERB) by closing the bisfuran ring (PubMed:16649078, PubMed:23207690). Then, the activity of the versicolorin B desaturase verB leads to versicolorin A (VERA) (PubMed:23207690). DotB, a predicted chloroperoxidase, may perform epoxidation of the A-ring of VERA (PubMed:23207690). Alternatively, a cytochrome P450, such as cypX or avnA could catalyze this step (PubMed:23207690). It is also possible that another, uncharacterized, cytochrome P450 enzyme is responsible for this step (PubMed:23207690). Opening of the epoxide could potentially be achieved by the epoxide hydrolase epoA (PubMed:23207690). However, epoA does not seem to be required for DOTH biosynthesis, but other epoxide hydrolases may have the ability to complement this hydrolysis (PubMed:23207690). Alternatively, opening of the epoxide ring could be achieved non-enzymatically (PubMed:23207690). The next step is the deoxygenation of ring A to yield the 5,8-dihydroxyanthraquinone which is most likely catalyzed by the NADPH dehydrogenase encoded by ver1 (PubMed:23207690). The last stages of DOTH biosynthesis are proposed to involve hydroxylation of the bisfuran (PubMed:23207690). OrdB and norB might have oxidative roles here (PubMed:23207690). An alternative possibility is that cytochrome P450 monoogenases such as avnA and cypX might perform these steps in addition to previously proposed steps (PubMed:23207690).
  Evidence for the pathway: curator inference (PMID:22069571, PMID:23207690)
